The Coronavirus Membrane Matrix-Protein (M-Protein) Family (TC 1.A.117)
============================================================

Transporter Classification Database family. Class 1: Channels/Pores; subclass 1.A: α-Type Channels. 7 transport systems.

1.A.117.1.1  Matrix (M)-protein (putative viroporin) of 217 aas with 3 closely spaced TMSs in the N-terminal half of the protein.
  Example: M-protein of Guangdong chinese water skink coronavirus
  Protein: AVM87576.1 - matrix protein - Guangdong chinese water skink coronavirus - 3 TMS

1.A.117.1.2  Membrane glycoprotein of 222 aas and 3 or 4 TMSs. It is a component of the viral envelope that plays a central role in virus morphogenesis and assembly via its interactions with other viral proteins. However, it may also function a viroporin, Orf3a (Barrantes 2021). Variants of the M protein arise with high frequency, suggesting that these mutants are more biologically fit, perhaps related to glucose uptake during viral replication (Shen et al. 2021). Zhang et al. 2022 reported the cryo-EM structure of the SARS-CoV-2 M protein in two different conformations. M protein forms a mushroom-shaped dimer, composed of two transmembrane domain-swapped three-helix bundles and two intravirion domains. It also assembles into higher-order oligomers. A highly conserved hinge region is key for conformational changes. The M protein dimer is similar to SARS-CoV-2 ORF3a, a viroporin (TC# 1.A.57.1.5). Interaction analyses of M protein with nucleocapsid protein (N) and RNA suggest that the M protein mediates the concerted recruitment of these components through the positively charged intravirion domain (Zhang et al. 2022).
  Example: M-protein of severe acute respiratory syndrome coronavirus 2, SARS CoV2.
  Protein: M (P0DTC5) - Membrane protein - Severe acute respiratory syndrome coronavirus 2 (2019-nCoV) (SARS-CoV-2) - 3 TMS - Virion membrane / Multi-pass membrane protein

1.A.117.1.3  M-protein of 268 aas and 3 N-terminal TMSs
  Example: M protein of Common moorhen coronavirus HKU21
  Protein: H9BR37 - Membrane protein - Common moorhen coronavirus HKU21 - 4 TMS - Host Golgi apparatus membrane / Multi-pass membrane protein

1.A.117.1.4  Membrane matrix (M) glycoprotein of 261 aas and 3 strongly hydrophobic TMSs in the N-terminal half of the protein, preceded by a single N-terminal TMS (possibly a targetting signal sequence), followed by a relatively hydrophilic C-terminal half that includes 3 weakly hydrophobic peaks that could be transmembrane but probably are not. These properties are characteristic of many but not all of the members of this family, including members of both sub-families, 1.A.57.1 and 1.A. 57.2.
  Example: M-protein of the transmissible gastroenteritis virus (TGEV)
  Protein: ASV64433 - ASV64433.1 membrane protein - Transmissible gastroenteritis virus - 5 TMS

1.A.117.1.5  Matrix (M) protein of 219 aas and 3 N-terminal TMSs.
  Example: M protein (MERS) of betacoronavirus England 1
  Protein: YP_007188585.1 - M protein - Betacoronavirus England 1 - 3 TMS

1.A.117.1.6  Membrane (M)-protein of 275 aas and 3 (+ 2 or 3 possible) TMSs
  Example: M-protein of Bottlenose dolphin coronavirus
  Protein: QII89021.1 - membrane protein - Bottlenose dolphin coronavirus - 5 TMS

1.A.117.1.7  M-protein, or "M" of 225 aas and 3 TMSs. It is a component of the viral envelope that plays a central role in virus morphogenesis and assembly via its interactions with other viral proteins.
  Example: M of Avian infectious bronchitis virus (strain DE072) (IBV)
  Protein: M (Q9J3N8) - Membrane protein - Avian infectious bronchitis virus (strain DE072) (IBV) - 4 TMS - Virion membrane / Multi-pass membrane protein